MNXR164951: reaction in the MetaNetX namespace

Reaction: a [histone H3] N6-methyl-L-lysine-27 + S-adenosyl-L-methionine = a [histone H3] N6,N6-dimethyl-L-lysine-27 + S-adenosyl-L-homocysteine + H(+)
Mass and charge balanced.
Compounds:
- a [histone H3] N6-methyl-L-lysine-27 (MNXM1089739; metacycM:Histone-H3-K27m1), C7H15N2O*2, charge 1, SMILES [*]N[C@@H](CCCC[NH2+]C)C([*])=O
- S-adenosyl-L-methionine (MNXM1363767; chebi:59789), C15H23N6O5S, charge 1, SMILES C[S+](CC[C@H]([NH3+])C(=O)[O-])C[C@H]1O[C@@H](N2C=NC3=C2N=CN=C3N)[C@H](O)[C@@H]1O
- a [histone H3] N6,N6-dimethyl-L-lysine-27 (MNXM1089740; metacycM:Histone-H3-K27m2), C8H17N2O*2, charge 1, SMILES [*]N[C@@H](CCCC[NH+](C)C)C([*])=O
- S-adenosyl-L-homocysteine (MNXM1102167; chebi:57856), C14H20N6O5S, charge 0, SMILES NC1=NC=NC2=C1N=CN2[C@@H]1O[C@H](CSCC[C@H]([NH3+])C(=O)[O-])[C@@H](O)[C@H]1O
- H(+) (MNXM1; mnx:PROTON), H, charge 1, SMILES [H+]

The same reaction in each source database:
- MetaCyc RXN-20606: S-adenosyl-L-methionine + a [histone H3] N6-methyl-L-lysine-27 => S-adenosyl-L-homocysteine + a [histone H3] N6,N6-dimethyl-L-lysine-27 + H+
